# Glycerol-3-phosphate dehydrogenase [NAD+], cytoplasmic (gene GPD1, UniProt Q5EA88, BMDBP00931) (part 44 of 47)

Organism: Bos taurus

## Pathways
De Novo Triacylglycerol Biosynthesis TG(a-25:0/i-13:0/i-13:0) (SMP0110878); De Novo Triacylglycerol Biosynthesis TG(a-25:0/i-13:0/i-14:0) (SMP0110879); De Novo Triacylglycerol Biosynthesis TG(a-25:0/i-13:0/i-15:0) (SMP0110880); De Novo Triacylglycerol Biosynthesis TG(a-25:0/i-13:0/i-16:0) (SMP0110881); De Novo Triacylglycerol Biosynthesis TG(a-25:0/i-13:0/i-17:0) (SMP0110882); De Novo Triacylglycerol Biosynthesis TG(a-25:0/i-13:0/i-18:0) (SMP0110883); De Novo Triacylglycerol Biosynthesis TG(a-25:0/i-13:0/i-19:0) (SMP0110884); De Novo Triacylglycerol Biosynthesis TG(a-25:0/i-13:0/i-20:0) (SMP0110885); De Novo Triacylglycerol Biosynthesis TG(a-25:0/i-13:0/i-21:0) (SMP0110886); De Novo Triacylglycerol Biosynthesis TG(a-25:0/i-13:0/i-22:0) (SMP0110887); De Novo Triacylglycerol Biosynthesis TG(a-25:0/i-13:0/i-24:0) (SMP0110888); De Novo Triacylglycerol Biosynthesis TG(a-25:0/i-14:0/i-14:0) (SMP0110889); De Novo Triacylglycerol Biosynthesis TG(a-25:0/i-14:0/i-15:0) (SMP0110890); De Novo Triacylglycerol Biosynthesis TG(a-25:0/i-14:0/i-16:0) (SMP0110891); De Novo Triacylglycerol Biosynthesis TG(a-25:0/i-14:0/i-17:0) (SMP0110892); De Novo Triacylglycerol Biosynthesis TG(a-25:0/i-14:0/i-18:0) (SMP0110893); De Novo Triacylglycerol Biosynthesis TG(a-25:0/i-14:0/i-19:0) (SMP0110894); De Novo Triacylglycerol Biosynthesis TG(a-25:0/i-14:0/i-20:0) (SMP0110895); De Novo Triacylglycerol Biosynthesis TG(a-25:0/i-14:0/i-21:0) (SMP0110896); De Novo Triacylglycerol Biosynthesis TG(a-25:0/i-14:0/i-22:0) (SMP0110897); De Novo Triacylglycerol Biosynthesis TG(a-25:0/i-14:0/i-24:0) (SMP0110898); De Novo Triacylglycerol Biosynthesis TG(a-25:0/i-15:0/i-15:0) (SMP0110899); De Novo Triacylglycerol Biosynthesis TG(a-25:0/i-15:0/i-16:0) (SMP0110900); De Novo Triacylglycerol Biosynthesis TG(a-25:0/i-15:0/i-17:0) (SMP0110901); De Novo Triacylglycerol Biosynthesis TG(a-25:0/i-15:0/i-18:0) (SMP0110902); De Novo Triacylglycerol Biosynthesis TG(a-25:0/i-15:0/i-19:0) (SMP0110903); De Novo Triacylglycerol Biosynthesis TG(a-25:0/i-15:0/i-20:0) (SMP0110904); De Novo Triacylglycerol Biosynthesis TG(a-25:0/i-15:0/i-21:0) (SMP0110905); De Novo Triacylglycerol Biosynthesis TG(a-25:0/i-15:0/i-22:0) (SMP0110906); De Novo Triacylglycerol Biosynthesis TG(a-25:0/i-15:0/i-24:0) (SMP0110907); De Novo Triacylglycerol Biosynthesis TG(a-25:0/i-16:0/i-16:0) (SMP0110908); De Novo Triacylglycerol Biosynthesis TG(a-25:0/i-16:0/i-17:0) (SMP0110909); De Novo Triacylglycerol Biosynthesis TG(a-25:0/i-16:0/i-18:0) (SMP0110910); De Novo Triacylglycerol Biosynthesis TG(a-25:0/i-16:0/i-19:0) (SMP0110911); De Novo Triacylglycerol Biosynthesis TG(a-25:0/i-16:0/i-20:0) (SMP0110912); De Novo Triacylglycerol Biosynthesis TG(a-25:0/i-16:0/i-21:0) (SMP0110913); De Novo Triacylglycerol Biosynthesis TG(a-25:0/i-16:0/i-22:0) (SMP0110914); De Novo Triacylglycerol Biosynthesis TG(a-25:0/i-16:0/i-24:0) (SMP0110915); De Novo Triacylglycerol Biosynthesis TG(a-25:0/i-17:0/i-17:0) (SMP0110916); De Novo Triacylglycerol Biosynthesis TG(a-25:0/i-17:0/i-18:0) (SMP0110917); De Novo Triacylglycerol Biosynthesis TG(a-25:0/i-17:0/i-19:0) (SMP0110918); De Novo Triacylglycerol Biosynthesis TG(a-25:0/i-17:0/i-20:0) (SMP0110919); De Novo Triacylglycerol Biosynthesis TG(a-25:0/i-17:0/i-21:0) (SMP0110920); De Novo Triacylglycerol Biosynthesis TG(a-25:0/i-17:0/i-22:0) (SMP0110921); De Novo Triacylglycerol Biosynthesis TG(a-25:0/i-17:0/i-24:0) (SMP0110922); De Novo Triacylglycerol Biosynthesis TG(a-25:0/i-18:0/i-18:0) (SMP0110923); De Novo Triacylglycerol Biosynthesis TG(a-25:0/i-18:0/i-19:0) (SMP0110924); De Novo Triacylglycerol Biosynthesis TG(a-25:0/i-18:0/i-20:0) (SMP0110925); De Novo Triacylglycerol Biosynthesis TG(a-25:0/i-18:0/i-21:0) (SMP0110926); De Novo Triacylglycerol Biosynthesis TG(a-25:0/i-18:0/i-22:0) (SMP0110927); De Novo Triacylglycerol Biosynthesis TG(a-25:0/i-18:0/i-24:0) (SMP0110928); De Novo Triacylglycerol Biosynthesis TG(a-25:0/i-19:0/i-19:0) (SMP0110929); De Novo Triacylglycerol Biosynthesis TG(a-25:0/i-19:0/i-20:0) (SMP0110930); De Novo Triacylglycerol Biosynthesis TG(a-25:0/i-19:0/i-21:0) (SMP0110931); De Novo Triacylglycerol Biosynthesis TG(a-25:0/i-19:0/i-22:0) (SMP0110932); De Novo Triacylglycerol Biosynthesis TG(a-25:0/i-19:0/i-24:0) (SMP0110933); De Novo Triacylglycerol Biosynthesis TG(a-25:0/i-20:0/i-20:0) (SMP0110934); De Novo Triacylglycerol Biosynthesis TG(a-25:0/i-20:0/i-21:0) (SMP0110935); De Novo Triacylglycerol Biosynthesis TG(a-25:0/i-20:0/i-22:0) (SMP0110936); De Novo Triacylglycerol Biosynthesis TG(a-25:0/i-20:0/i-24:0) (SMP0110937); De Novo Triacylglycerol Biosynthesis TG(a-25:0/i-21:0/i-21:0) (SMP0110938); De Novo Triacylglycerol Biosynthesis TG(a-25:0/i-21:0/i-22:0) (SMP0110939); De Novo Triacylglycerol Biosynthesis TG(a-25:0/i-21:0/i-24:0) (SMP0110940); De Novo Triacylglycerol Biosynthesis TG(a-25:0/i-22:0/i-22:0) (SMP0110941); De Novo Triacylglycerol Biosynthesis TG(a-25:0/i-22:0/i-24:0) (SMP0110942); De Novo Triacylglycerol Biosynthesis TG(a-25:0/i-24:0/i-24:0) (SMP0110943); De Novo Triacylglycerol Biosynthesis TG(i-19:0/i-19:0/i-20:0) (SMP0110944); De Novo Triacylglycerol Biosynthesis TG(i-19:0/i-19:0/i-21:0) (SMP0110945); De Novo Triacylglycerol Biosynthesis TG(i-19:0/i-19:0/i-22:0) (SMP0110946); De Novo Triacylglycerol Biosynthesis TG(i-19:0/i-19:0/i-24:0) (SMP0110947); De Novo Triacylglycerol Biosynthesis TG(i-19:0/i-20:0/i-20:0) (SMP0110948); De Novo Triacylglycerol Biosynthesis TG(i-19:0/i-20:0/i-21:0) (SMP0110949); De Novo Triacylglycerol Biosynthesis TG(i-19:0/i-20:0/i-22:0) (SMP0110950); De Novo Triacylglycerol Biosynthesis TG(i-19:0/i-20:0/i-24:0) (SMP0110951); De Novo Triacylglycerol Biosynthesis TG(i-19:0/i-21:0/12:0) (SMP0110952); De Novo Triacylglycerol Biosynthesis TG(i-19:0/i-21:0/13:0) (SMP0110953); De Novo Triacylglycerol Biosynthesis TG(i-19:0/i-21:0/14:0) (SMP0110954); De Novo Triacylglycerol Biosynthesis TG(i-19:0/i-21:0/15:0) (SMP0110955); De Novo Triacylglycerol Biosynthesis TG(i-19:0/i-21:0/16:0) (SMP0110956); De Novo Triacylglycerol Biosynthesis TG(i-19:0/i-21:0/17:0) (SMP0110957); De Novo Triacylglycerol Biosynthesis TG(i-19:0/i-21:0/18:0) (SMP0110958); De Novo Triacylglycerol Biosynthesis TG(i-19:0/i-21:0/a-13:0) (SMP0110959); De Novo Triacylglycerol Biosynthesis TG(i-19:0/i-21:0/a-15:0) (SMP0110960); De Novo Triacylglycerol Biosynthesis TG(i-19:0/i-21:0/a-17:0) (SMP0110961); De Novo Triacylglycerol Biosynthesis TG(i-19:0/i-21:0/i-12:0) (SMP0110962); De Novo Triacylglycerol Biosynthesis TG(i-19:0/i-21:0/i-13:0) (SMP0110963); De Novo Triacylglycerol Biosynthesis TG(i-19:0/i-21:0/i-14:0) (SMP0110964); De Novo Triacylglycerol Biosynthesis TG(i-19:0/i-21:0/i-15:0) (SMP0110965); De Novo Triacylglycerol Biosynthesis TG(i-19:0/i-21:0/i-16:0) (SMP0110966); De Novo Triacylglycerol Biosynthesis TG(i-19:0/i-21:0/i-17:0) (SMP0110967); De Novo Triacylglycerol Biosynthesis TG(i-19:0/i-21:0/i-18:0) (SMP0110968); De Novo Triacylglycerol Biosynthesis TG(i-19:0/i-21:0/i-21:0) (SMP0110969); De Novo Triacylglycerol Biosynthesis TG(i-19:0/i-21:0/i-22:0) (SMP0110970); De Novo Triacylglycerol Biosynthesis TG(i-19:0/i-21:0/i-24:0) (SMP0110971); De Novo Triacylglycerol Biosynthesis TG(i-19:0/i-22:0/12:0) (SMP0110972); De Novo Triacylglycerol Biosynthesis TG(i-19:0/i-22:0/13:0) (SMP0110973); De Novo Triacylglycerol Biosynthesis TG(i-19:0/i-22:0/14:0) (SMP0110974); De Novo Triacylglycerol Biosynthesis TG(i-19:0/i-22:0/15:0) (SMP0110975); De Novo Triacylglycerol Biosynthesis TG(i-19:0/i-22:0/16:0) (SMP0110976); De Novo Triacylglycerol Biosynthesis TG(i-19:0/i-22:0/17:0) (SMP0110977); De Novo Triacylglycerol Biosynthesis TG(i-19:0/i-22:0/18:0) (SMP0110978); De Novo Triacylglycerol Biosynthesis TG(i-19:0/i-22:0/a-13:0) (SMP0110979); De Novo Triacylglycerol Biosynthesis TG(i-19:0/i-22:0/a-15:0) (SMP0110980); De Novo Triacylglycerol Biosynthesis TG(i-19:0/i-22:0/a-17:0) (SMP0110981); De Novo Triacylglycerol Biosynthesis TG(i-19:0/i-22:0/i-12:0) (SMP0110982); De Novo Triacylglycerol Biosynthesis TG(i-19:0/i-22:0/i-13:0) (SMP0110983); De Novo Triacylglycerol Biosynthesis TG(i-19:0/i-22:0/i-14:0) (SMP0110984); De Novo Triacylglycerol Biosynthesis TG(i-19:0/i-22:0/i-15:0) (SMP0110985); De Novo Triacylglycerol Biosynthesis TG(i-19:0/i-22:0/i-16:0) (SMP0110986); De Novo Triacylglycerol Biosynthesis TG(i-19:0/i-22:0/i-17:0) (SMP0110987); De Novo Triacylglycerol Biosynthesis TG(i-19:0/i-22:0/i-18:0) (SMP0110988); De Novo Triacylglycerol Biosynthesis TG(i-19:0/i-22:0/i-22:0) (SMP0110989); De Novo Triacylglycerol Biosynthesis TG(i-19:0/i-22:0/i-24:0) (SMP0110990); De Novo Triacylglycerol Biosynthesis TG(i-19:0/i-24:0/12:0) (SMP0110991); De Novo Triacylglycerol Biosynthesis TG(i-19:0/i-24:0/13:0) (SMP0110992); De Novo Triacylglycerol Biosynthesis TG(i-19:0/i-24:0/14:0) (SMP0110993); De Novo Triacylglycerol Biosynthesis TG(i-19:0/i-24:0/15:0) (SMP0110994); De Novo Triacylglycerol Biosynthesis TG(i-19:0/i-24:0/16:0) (SMP0110995); De Novo Triacylglycerol Biosynthesis TG(i-19:0/i-24:0/17:0) (SMP0110996); De Novo Triacylglycerol Biosynthesis TG(i-19:0/i-24:0/18:0) (SMP0110997); De Novo Triacylglycerol Biosynthesis TG(i-19:0/i-24:0/a-13:0) (SMP0110998); De Novo Triacylglycerol Biosynthesis TG(i-19:0/i-24:0/a-15:0) (SMP0110999); De Novo Triacylglycerol Biosynthesis TG(i-19:0/i-24:0/a-17:0) (SMP0111000); De Novo Triacylglycerol Biosynthesis TG(i-19:0/i-24:0/i-12:0) (SMP0111001); De Novo Triacylglycerol Biosynthesis TG(i-19:0/i-24:0/i-13:0) (SMP0111002); De Novo Triacylglycerol Biosynthesis TG(i-19:0/i-24:0/i-14:0) (SMP0111003); De Novo Triacylglycerol Biosynthesis TG(i-19:0/i-24:0/i-15:0) (SMP0111004); De Novo Triacylglycerol Biosynthesis TG(i-19:0/i-24:0/i-16:0) (SMP0111005); De Novo Triacylglycerol Biosynthesis TG(i-19:0/i-24:0/i-17:0) (SMP0111006); De Novo Triacylglycerol Biosynthesis TG(i-19:0/i-24:0/i-18:0) (SMP0111007); De Novo Triacylglycerol Biosynthesis TG(i-19:0/i-24:0/i-24:0) (SMP0111008); De Novo Triacylglycerol Biosynthesis TG(i-20:0/12:0/12:0) (SMP0111009); De Novo Triacylglycerol Biosynthesis TG(i-20:0/12:0/13:0) (SMP0111010); De Novo Triacylglycerol Biosynthesis TG(i-20:0/12:0/14:0) (SMP0111011); De Novo Triacylglycerol Biosynthesis TG(i-20:0/12:0/15:0) (SMP0111012); De Novo Triacylglycerol Biosynthesis TG(i-20:0/12:0/16:0) (SMP0111013); De Novo Triacylglycerol Biosynthesis TG(i-20:0/12:0/17:0) (SMP0111014); De Novo Triacylglycerol Biosynthesis TG(i-20:0/12:0/18:0) (SMP0111015); De Novo Triacylglycerol Biosynthesis TG(i-20:0/12:0/19:0) (SMP0111016); De Novo Triacylglycerol Biosynthesis TG(i-20:0/12:0/a-13:0) (SMP0111017); De Novo Triacylglycerol Biosynthesis TG(i-20:0/12:0/a-15:0) (SMP0111018); De Novo Triacylglycerol Biosynthesis TG(i-20:0/12:0/a-17:0) (SMP0111019); De Novo Triacylglycerol Biosynthesis TG(i-20:0/12:0/i-12:0) (SMP0111020); De Novo Triacylglycerol Biosynthesis TG(i-20:0/12:0/i-13:0) (SMP0111021); De Novo Triacylglycerol Biosynthesis TG(i-20:0/12:0/i-14:0) (SMP0111022); De Novo Triacylglycerol Biosynthesis TG(i-20:0/12:0/i-15:0) (SMP0111023); De Novo Triacylglycerol Biosynthesis TG(i-20:0/12:0/i-16:0) (SMP0111024); De Novo Triacylglycerol Biosynthesis TG(i-20:0/12:0/i-17:0) (SMP0111025); De Novo Triacylglycerol Biosynthesis TG(i-20:0/12:0/i-18:0) (SMP0111026); De Novo Triacylglycerol Biosynthesis TG(i-20:0/12:0/i-19:0) (SMP0111027); De Novo Triacylglycerol Biosynthesis TG(i-20:0/12:0/i-21:0) (SMP0111028); De Novo Triacylglycerol Biosynthesis TG(i-20:0/12:0/i-22:0) (SMP0111029); De Novo Triacylglycerol Biosynthesis TG(i-20:0/12:0/i-24:0) (SMP0111030); De Novo Triacylglycerol Biosynthesis TG(i-20:0/13:0/13:0) (SMP0111031); De Novo Triacylglycerol Biosynthesis TG(i-20:0/13:0/14:0) (SMP0111032); De Novo Triacylglycerol Biosynthesis TG(i-20:0/13:0/15:0) (SMP0111033); De Novo Triacylglycerol Biosynthesis TG(i-20:0/13:0/16:0) (SMP0111034); De Novo Triacylglycerol Biosynthesis TG(i-20:0/13:0/17:0) (SMP0111035); De Novo Triacylglycerol Biosynthesis TG(i-20:0/13:0/18:0) (SMP0111036); De Novo Triacylglycerol Biosynthesis TG(i-20:0/13:0/19:0) (SMP0111037); De Novo Triacylglycerol Biosynthesis TG(i-20:0/13:0/a-13:0) (SMP0111038); De Novo Triacylglycerol Biosynthesis TG(i-20:0/13:0/a-15:0) (SMP0111039); De Novo Triacylglycerol Biosynthesis TG(i-20:0/13:0/a-17:0) (SMP0111040); De Novo Triacylglycerol Biosynthesis TG(i-20:0/13:0/i-12:0) (SMP0111041); De Novo Triacylglycerol Biosynthesis TG(i-20:0/13:0/i-13:0) (SMP0111042); De Novo Triacylglycerol Biosynthesis TG(i-20:0/13:0/i-14:0) (SMP0111043); De Novo Triacylglycerol Biosynthesis TG(i-20:0/13:0/i-15:0) (SMP0111044); De Novo Triacylglycerol Biosynthesis TG(i-20:0/13:0/i-16:0) (SMP0111045); De Novo Triacylglycerol Biosynthesis TG(i-20:0/13:0/i-17:0) (SMP0111046); De Novo Triacylglycerol Biosynthesis TG(i-20:0/13:0/i-18:0) (SMP0111047); De Novo Triacylglycerol Biosynthesis TG(i-20:0/13:0/i-19:0) (SMP0111048); De Novo Triacylglycerol Biosynthesis TG(i-20:0/13:0/i-21:0) (SMP0111049); De Novo Triacylglycerol Biosynthesis TG(i-20:0/13:0/i-22:0) (SMP0111050); De Novo Triacylglycerol Biosynthesis TG(i-20:0/13:0/i-24:0) (SMP0111051); De Novo Triacylglycerol Biosynthesis TG(i-20:0/14:0/14:0) (SMP0111052); De Novo Triacylglycerol Biosynthesis TG(i-20:0/14:0/15:0) (SMP0111053); De Novo Triacylglycerol Biosynthesis TG(i-20:0/14:0/16:0) (SMP0111054); De Novo Triacylglycerol Biosynthesis TG(i-20:0/14:0/17:0) (SMP0111055); De Novo Triacylglycerol Biosynthesis TG(i-20:0/14:0/18:0) (SMP0111056); De Novo Triacylglycerol Biosynthesis TG(i-20:0/14:0/19:0) (SMP0111057); De Novo Triacylglycerol Biosynthesis TG(i-20:0/14:0/a-13:0) (SMP0111058); De Novo Triacylglycerol Biosynthesis TG(i-20:0/14:0/a-15:0) (SMP0111059); De Novo Triacylglycerol Biosynthesis TG(i-20:0/14:0/a-17:0) (SMP0111060); De Novo Triacylglycerol Biosynthesis TG(i-20:0/14:0/i-12:0) (SMP0111061); De Novo Triacylglycerol Biosynthesis TG(i-20:0/14:0/i-13:0) (SMP0111062); De Novo Triacylglycerol Biosynthesis TG(i-20:0/14:0/i-14:0) (SMP0111063); De Novo Triacylglycerol Biosynthesis TG(i-20:0/14:0/i-15:0) (SMP0111064); De Novo Triacylglycerol Biosynthesis TG(i-20:0/14:0/i-16:0) (SMP0111065); De Novo Triacylglycerol Biosynthesis TG(i-20:0/14:0/i-17:0) (SMP0111066); De Novo Triacylglycerol Biosynthesis TG(i-20:0/14:0/i-18:0) (SMP0111067); De Novo Triacylglycerol Biosynthesis TG(i-20:0/14:0/i-19:0) (SMP0111068); De Novo Triacylglycerol Biosynthesis TG(i-20:0/14:0/i-21:0) (SMP0111069); De Novo Triacylglycerol Biosynthesis TG(i-20:0/14:0/i-22:0) (SMP0111070); De Novo Triacylglycerol Biosynthesis TG(i-20:0/14:0/i-24:0) (SMP0111071); De Novo Triacylglycerol Biosynthesis TG(i-20:0/15:0/15:0) (SMP0111072); De Novo Triacylglycerol Biosynthesis TG(i-20:0/15:0/16:0) (SMP0111073); De Novo Triacylglycerol Biosynthesis TG(i-20:0/15:0/17:0) (SMP0111074); De Novo Triacylglycerol Biosynthesis TG(i-20:0/15:0/18:0) (SMP0111075); De Novo Triacylglycerol Biosynthesis TG(i-20:0/15:0/19:0) (SMP0111076); De Novo Triacylglycerol Biosynthesis TG(i-20:0/15:0/a-13:0) (SMP0111077); De Novo Triacylglycerol Biosynthesis TG(i-20:0/15:0/a-15:0) (SMP0111078); De Novo Triacylglycerol Biosynthesis TG(i-20:0/15:0/a-17:0) (SMP0111079); De Novo Triacylglycerol Biosynthesis TG(i-20:0/15:0/i-12:0) (SMP0111080); De Novo Triacylglycerol Biosynthesis TG(i-20:0/15:0/i-13:0) (SMP0111081); De Novo Triacylglycerol Biosynthesis TG(i-20:0/15:0/i-14:0) (SMP0111082); De Novo Triacylglycerol Biosynthesis TG(i-20:0/15:0/i-15:0) (SMP0111083); De Novo Triacylglycerol Biosynthesis TG(i-20:0/15:0/i-16:0) (SMP0111084); De Novo Triacylglycerol Biosynthesis TG(i-20:0/15:0/i-17:0) (SMP0111085); De Novo Triacylglycerol Biosynthesis TG(i-20:0/15:0/i-18:0) (SMP0111086); De Novo Triacylglycerol Biosynthesis TG(i-20:0/15:0/i-19:0) (SMP0111087); De Novo Triacylglycerol Biosynthesis TG(i-20:0/15:0/i-21:0) (SMP0111088); De Novo Triacylglycerol Biosynthesis TG(i-20:0/15:0/i-22:0) (SMP0111089); De Novo Triacylglycerol Biosynthesis TG(i-20:0/15:0/i-24:0) (SMP0111090); De Novo Triacylglycerol Biosynthesis TG(i-20:0/16:0/16:0) (SMP0111091); De Novo Triacylglycerol Biosynthesis TG(i-20:0/16:0/17:0) (SMP0111092); De Novo Triacylglycerol Biosynthesis TG(i-20:0/16:0/18:0) (SMP0111093); De Novo Triacylglycerol Biosynthesis TG(i-20:0/16:0/19:0) (SMP0111094); De Novo Triacylglycerol Biosynthesis TG(i-20:0/16:0/a-13:0) (SMP0111095); De Novo Triacylglycerol Biosynthesis TG(i-20:0/16:0/a-15:0) (SMP0111096); De Novo Triacylglycerol Biosynthesis TG(i-20:0/16:0/a-17:0) (SMP0111097); De Novo Triacylglycerol Biosynthesis TG(i-20:0/16:0/i-12:0) (SMP0111098); De Novo Triacylglycerol Biosynthesis TG(i-20:0/16:0/i-13:0) (SMP0111099); De Novo Triacylglycerol Biosynthesis TG(i-20:0/16:0/i-14:0) (SMP0111100); De Novo Triacylglycerol Biosynthesis TG(i-20:0/16:0/i-15:0) (SMP0111101); De Novo Triacylglycerol Biosynthesis TG(i-20:0/16:0/i-16:0) (SMP0111102); De Novo Triacylglycerol Biosynthesis TG(i-20:0/16:0/i-17:0) (SMP0111103); De Novo Triacylglycerol Biosynthesis TG(i-20:0/16:0/i-18:0) (SMP0111104); De Novo Triacylglycerol Biosynthesis TG(i-20:0/16:0/i-19:0) (SMP0111105); De Novo Triacylglycerol Biosynthesis TG(i-20:0/16:0/i-21:0) (SMP0111106); De Novo Triacylglycerol Biosynthesis TG(i-20:0/16:0/i-22:0) (SMP0111107); De Novo Triacylglycerol Biosynthesis TG(i-20:0/16:0/i-24:0) (SMP0111108); De Novo Triacylglycerol Biosynthesis TG(i-20:0/17:0/17:0) (SMP0111109); De Novo Triacylglycerol Biosynthesis TG(i-20:0/17:0/18:0) (SMP0111110); De Novo Triacylglycerol Biosynthesis TG(i-20:0/17:0/19:0) (SMP0111111); De Novo Triacylglycerol Biosynthesis TG(i-20:0/17:0/a-13:0) (SMP0111112); De Novo Triacylglycerol Biosynthesis TG(i-20:0/17:0/a-15:0) (SMP0111113); De Novo Triacylglycerol Biosynthesis TG(i-20:0/17:0/a-17:0) (SMP0111114); De Novo Triacylglycerol Biosynthesis TG(i-20:0/17:0/i-12:0) (SMP0111115); De Novo Triacylglycerol Biosynthesis TG(i-20:0/17:0/i-13:0) (SMP0111116); De Novo Triacylglycerol Biosynthesis TG(i-20:0/17:0/i-14:0) (SMP0111117); De Novo Triacylglycerol Biosynthesis TG(i-20:0/17:0/i-15:0) (SMP0111118); De Novo Triacylglycerol Biosynthesis TG(i-20:0/17:0/i-16:0) (SMP0111119); De Novo Triacylglycerol Biosynthesis TG(i-20:0/17:0/i-17:0) (SMP0111120); De Novo Triacylglycerol Biosynthesis TG(i-20:0/17:0/i-18:0) (SMP0111121); De Novo Triacylglycerol Biosynthesis TG(i-20:0/17:0/i-19:0) (SMP0111122); De Novo Triacylglycerol Biosynthesis TG(i-20:0/17:0/i-21:0) (SMP0111123); De Novo Triacylglycerol Biosynthesis TG(i-20:0/17:0/i-22:0) (SMP0111124); De Novo Triacylglycerol Biosynthesis TG(i-20:0/17:0/i-24:0) (SMP0111125); De Novo Triacylglycerol Biosynthesis TG(i-20:0/18:0/18:0) (SMP0111126); De Novo Triacylglycerol Biosynthesis TG(i-20:0/18:0/19:0) (SMP0111127); De Novo Triacylglycerol Biosynthesis TG(i-20:0/18:0/a-13:0) (SMP0111128); De Novo Triacylglycerol Biosynthesis TG(i-20:0/18:0/a-15:0) (SMP0111129); De Novo Triacylglycerol Biosynthesis TG(i-20:0/18:0/a-17:0) (SMP0111130); De Novo Triacylglycerol Biosynthesis TG(i-20:0/18:0/i-12:0) (SMP0111131); De Novo Triacylglycerol Biosynthesis TG(i-20:0/18:0/i-13:0) (SMP0111132); De Novo Triacylglycerol Biosynthesis TG(i-20:0/18:0/i-14:0) (SMP0111133); De Novo Triacylglycerol Biosynthesis TG(i-20:0/18:0/i-15:0) (SMP0111134); De Novo Triacylglycerol Biosynthesis TG(i-20:0/18:0/i-16:0) (SMP0111135); De Novo Triacylglycerol Biosynthesis TG(i-20:0/18:0/i-17:0) (SMP0111136); De Novo Triacylglycerol Biosynthesis TG(i-20:0/18:0/i-18:0) (SMP0111137); De Novo Triacylglycerol Biosynthesis TG(i-20:0/18:0/i-19:0) (SMP0111138); De Novo Triacylglycerol Biosynthesis TG(i-20:0/18:0/i-21:0) (SMP0111139); De Novo Triacylglycerol Biosynthesis TG(i-20:0/18:0/i-22:0) (SMP0111140); De Novo Triacylglycerol Biosynthesis TG(i-20:0/18:0/i-24:0) (SMP0111141); De Novo Triacylglycerol Biosynthesis TG(i-20:0/19:0/19:0) (SMP0111142); De Novo Triacylglycerol Biosynthesis TG(i-20:0/19:0/a-13:0) (SMP0111143); De Novo Triacylglycerol Biosynthesis TG(i-20:0/19:0/a-15:0) (SMP0111144); De Novo Triacylglycerol Biosynthesis TG(i-20:0/19:0/a-17:0) (SMP0111145); De Novo Triacylglycerol Biosynthesis TG(i-20:0/19:0/i-12:0) (SMP0111146); De Novo Triacylglycerol Biosynthesis TG(i-20:0/19:0/i-13:0) (SMP0111147); De Novo Triacylglycerol Biosynthesis TG(i-20:0/19:0/i-14:0) (SMP0111148); De Novo Triacylglycerol Biosynthesis TG(i-20:0/19:0/i-15:0) (SMP0111149); De Novo Triacylglycerol Biosynthesis TG(i-20:0/19:0/i-16:0) (SMP0111150); De Novo Triacylglycerol Biosynthesis TG(i-20:0/19:0/i-17:0) (SMP0111151); De Novo Triacylglycerol Biosynthesis TG(i-20:0/19:0/i-18:0) (SMP0111152); De Novo Triacylglycerol Biosynthesis TG(i-20:0/19:0/i-19:0) (SMP0111153); De Novo Triacylglycerol Biosynthesis TG(i-20:0/a-13:0/a-13:0) (SMP0111154); De Novo Triacylglycerol Biosynthesis TG(i-20:0/a-13:0/a-15:0) (SMP0111155); De Novo Triacylglycerol Biosynthesis TG(i-20:0/a-13:0/a-17:0) (SMP0111156); De Novo Triacylglycerol Biosynthesis TG(i-20:0/a-13:0/i-12:0) (SMP0111157); De Novo Triacylglycerol Biosynthesis TG(i-20:0/a-13:0/i-13:0) (SMP0111158); De Novo Triacylglycerol Biosynthesis TG(i-20:0/a-13:0/i-14:0) (SMP0111159); De Novo Triacylglycerol Biosynthesis TG(i-20:0/a-13:0/i-15:0) (SMP0111160); De Novo Triacylglycerol Biosynthesis TG(i-20:0/a-13:0/i-16:0) (SMP0111161); De Novo Triacylglycerol Biosynthesis TG(i-20:0/a-13:0/i-17:0) (SMP0111162); De Novo Triacylglycerol Biosynthesis TG(i-20:0/a-13:0/i-18:0) (SMP0111163); De Novo Triacylglycerol Biosynthesis TG(i-20:0/a-13:0/i-19:0) (SMP0111164); De Novo Triacylglycerol Biosynthesis TG(i-20:0/a-13:0/i-21:0) (SMP0111165); De Novo Triacylglycerol Biosynthesis TG(i-20:0/a-13:0/i-22:0) (SMP0111166); De Novo Triacylglycerol Biosynthesis TG(i-20:0/a-13:0/i-24:0) (SMP0111167); De Novo Triacylglycerol Biosynthesis TG(i-20:0/a-15:0/a-15:0) (SMP0111168); De Novo Triacylglycerol Biosynthesis TG(i-20:0/a-15:0/a-17:0) (SMP0111169); De Novo Triacylglycerol Biosynthesis TG(i-20:0/a-15:0/i-12:0) (SMP0111170); De Novo Triacylglycerol Biosynthesis TG(i-20:0/a-15:0/i-13:0) (SMP0111171); De Novo Triacylglycerol Biosynthesis TG(i-20:0/a-15:0/i-14:0) (SMP0111172); De Novo Triacylglycerol Biosynthesis TG(i-20:0/a-15:0/i-15:0) (SMP0111173); De Novo Triacylglycerol Biosynthesis TG(i-20:0/a-15:0/i-16:0) (SMP0111174); De Novo Triacylglycerol Biosynthesis TG(i-20:0/a-15:0/i-17:0) (SMP0111175); De Novo Triacylglycerol Biosynthesis TG(i-20:0/a-15:0/i-18:0) (SMP0111176); De Novo Triacylglycerol Biosynthesis TG(i-20:0/a-15:0/i-19:0) (SMP0111177); De Novo Triacylglycerol Biosynthesis TG(i-20:0/a-15:0/i-21:0) (SMP0111178); De Novo Triacylglycerol Biosynthesis TG(i-20:0/a-15:0/i-22:0) (SMP0111179); De Novo Triacylglycerol Biosynthesis TG(i-20:0/a-15:0/i-24:0) (SMP0111180); De Novo Triacylglycerol Biosynthesis TG(i-20:0/a-17:0/a-17:0) (SMP0111181); De Novo Triacylglycerol Biosynthesis TG(i-20:0/a-17:0/i-12:0) (SMP0111182); De Novo Triacylglycerol Biosynthesis TG(i-20:0/a-17:0/i-13:0) (SMP0111183); De Novo Triacylglycerol Biosynthesis TG(i-20:0/a-17:0/i-14:0) (SMP0111184); De Novo Triacylglycerol Biosynthesis TG(i-20:0/a-17:0/i-15:0) (SMP0111185); De Novo Triacylglycerol Biosynthesis TG(i-20:0/a-17:0/i-16:0) (SMP0111186); De Novo Triacylglycerol Biosynthesis TG(i-20:0/a-17:0/i-17:0) (SMP0111187); De Novo Triacylglycerol Biosynthesis TG(i-20:0/a-17:0/i-18:0) (SMP0111188); De Novo Triacylglycerol Biosynthesis TG(i-20:0/a-17:0/i-19:0) (SMP0111189); De Novo Triacylglycerol Biosynthesis TG(i-20:0/a-17:0/i-21:0) (SMP0111190); De Novo Triacylglycerol Biosynthesis TG(i-20:0/a-17:0/i-22:0) (SMP0111191); De Novo Triacylglycerol Biosynthesis TG(i-20:0/a-17:0/i-24:0) (SMP0111192); De Novo Triacylglycerol Biosynthesis TG(i-20:0/i-12:0/i-12:0) (SMP0111193); De Novo Triacylglycerol Biosynthesis TG(i-20:0/i-12:0/i-13:0) (SMP0111194); De Novo Triacylglycerol Biosynthesis TG(i-20:0/i-12:0/i-14:0) (SMP0111195); De Novo Triacylglycerol Biosynthesis TG(i-20:0/i-12:0/i-15:0) (SMP0111196); De Novo Triacylglycerol Biosynthesis TG(i-20:0/i-12:0/i-16:0) (SMP0111197)